A human gene variant entry

Variations:
* mutations; OmimVar: 608945

Networks:
* Integrin signaling (nt06548)

Diseases:
* Fraser syndrome (H00687)
* Unilateral or bilateral isolated cryptophthalmos (H02852)

Name of this variant: FREM2 mutation
KEGG variant 341640v1, Homo sapiens
Type: Loss of function
Gene: FREM2  FRAS1 related extracellular matrix 2

References:
* Shafeghati Y et al. Fraser syndrome due to homozygosity for a splice site mutation of FREM2. Am J Med Genet A 146A:529-31 (2008) PMID:18203166
* Zhang X et al. Loss-of-function mutations in FREM2 disrupt eye morphogenesis. Exp Eye Res 181:302-312 (2019) PMID:30802441
